# gamma-aminobutyric acid receptor subunit alpha
KEGG ortholog K05175
Symbol: GABRA

[Pathways]
- Neuroactive ligand-receptor interaction (map04080)
- Neuroactive ligand signaling (map04082)
- Cadherin signaling (map04519)
- Retrograde endocannabinoid signaling (map04723)
- GABAergic synapse (map04727)
- Taste transduction (map04742)
- map04900 (map04900)
- Morphine addiction (map05032)
- Nicotine addiction (map05033)

[Diseases]
- Early infantile epileptic encephalopathy (H00606)
- Idiopathic generalized epilepsies (H00808)
- Alcohol dependence (H01611)
- Childhood absence epilepsy (H02215)
- Juvenile myoclonic epilepsy (H02217)
- X-linked epilepsy-2 with or without impaired intellectual development and dysmorphic features (H02889)

[Functional classification]
- KEGG Orthology (KO) > Brite Hierarchies > Protein families: signaling and cellular processes > Ion channels
- Ion channels > Ligand-gated channels > GABA-A

[Genes in model organisms]
- Homo sapiens (human): GABRA1, GABRA2, GABRA3, GABRA4, GABRA5, GABRA6
- Mus musculus (house mouse): Gabra5, Gabra1, Gabra2, Gabra3, Gabra4, Gabra6
- Drosophila melanogaster (fruit fly): Grd, CG8916
- Caenorhabditis elegans (nematode): lgc-36, lgc-37
- Rattus norvegicus (rat): Gabra4, Gabra3, Gabra2, Gabra1, Gabra5, Gabra6
- Danio rerio (zebrafish): gabra2b, gabra2a, gabra3, gabra6a, gabra4, gabra6b, gabra1, gabra5

[Cross-references]
- GO: 0004890
- TC: 1.A.9.5

[References]
- Garrett KM et al. Isolation of a cDNA clone for the alpha subunit of the human GABA-A receptor. Biochem Biophys Res Commun 156:1039-45 (1988) PMID:2847710
